# CXCR2 (C-X-C motif chemokine receptor 2)

Organism: Homo sapiens
Source: PhosphoSitePlus regulatory sites

Modified sites with a known effect (4):
- S347 phosphorylation: LPKDSRPsFVGSSSG | function: protein degradation; receptor desensitization, altered; receptor internalization, altered | PMID 9079638
- S351 phosphorylation: SRPSFVGsSSGHTST | function: protein degradation; receptor desensitization, altered; receptor internalization, altered | PMID 9079638
- S352 phosphorylation: RPSFVGSsSGHTSTT | function: protein degradation; receptor desensitization, altered; receptor internalization, altered | PMID 9079638
- S353 phosphorylation: PSFVGSSsGHTSTTL | function: protein degradation; receptor desensitization, altered; receptor internalization, altered | PMID 9079638

Protein type: GPCR, family 1; Membrane protein, integral; Membrane protein, multi-pass; Receptor, GPCR; Receptor, cytokine
UniProt: P25025
